Organism: Saimiri sciureus (Common squirrel monkey)

Member: Galactoside alpha-(1,2)-fucosyltransferase 1, gene FUT1, UniProt Q866F1, EC 2.4.1.69, 2.4.1.344
  a beta-D-galactosyl-(1->4)-N-acetyl-beta-D-glucosaminyl derivative + GDP-beta-L-fucose = an alpha-L-Fuc-(1->2)-beta-D-Gal-(1->4)-beta-D-GlcNAc derivative + GDP + H(+) [RHEA:50668]
  a ganglioside GA1 + GDP-beta-L-fucose => a ganglioside Fuc-GA1 + GDP + H(+) [RHEA:48320]
  a beta-D-Gal-(1->3)-beta-D-GlcNAc-(1->3)-beta-D-Gal-(1->4)-beta-D-Glc-(1<->1')-Cer(d18:1(4E)) + GDP-beta-L-fucose => alpha-L-fucosyl-(1->2)- beta-D-galactosyl-(1->3)-N-acetyl-beta-D-glucosaminyl-(1->3)-beta-D-galactosyl-(1->4)-beta-D-glucosyl-(1<->1')-N-acylsphing-4-enine + GDP + H(+) [RHEA:32175]
  a neolactoside nLc4Cer(d18:1(4E)) + GDP-beta-L-fucose => a neolactoside IV(2)-alpha-Fuc-nLc4Cer(d18:1(4E)) + GDP + H(+) [RHEA:48304]
  a ganglioside GM1 + GDP-beta-L-fucose => a ganglioside Fuc-GM1 + GDP + H(+) [RHEA:48292]
  beta-D-galactosyl-(1->3)-N-acetyl-D-galactosamine + GDP-beta-L-fucose => alpha-L-fucosyl-(1->2)-beta-D-galactosyl-(1->3)-N-acetyl-D-galactosamine + GDP + H(+) [RHEA:62964]
  Location: Golgi apparatus, Golgi stack membrane; Single-pass type II membrane protein
  Function: Catalyzes the transfer of L-fucose, from a guanosine diphosphate-beta-L-fucose, to the terminal galactose residue of glycoconjugates through an alpha(1,2) linkage leading to H antigen synthesis that is an intermediate substrate in the synthesis of ABO blood group antigens. H antigen is essential for maturation of the glomerular layer of the main olfactory bulb, in cell migration and early cell-cell contacts during tumor associated angiogenesis (By similarity). Preferentially fucosylates soluble lactose and to a lesser extent fucosylates glycolipids gangliosides GA1 and GM1a (By similarity).
  Evidence for the pathway: by similarity

Pathway: protein glycosylation (protein modification) in Saimiri sciureus (Common squirrel monkey).
